ispF, 2C-methyl-D-erythritol 2,4-cyclodiphosphate synthase (Escherichia coli K-12)

Lipid-related gene in the LIPID MAPS Proteome Database (LMP007631). Gene ID 945057. UniProt P62617.

Synonyms: ECK2741; JW2716; ygbB
Summary: 2C-methyl-D-erythritol 2,4-cyclodiphosphate synthase (IspF) catalyzes the fifth step in the methylerythritol phosphate pathway. [More information is available at EcoCyc: EG11816].
Biophysicochemical Properties: Kinetic parameters: KM=339 uM for CDP-ME2P (at pH 7.4) {ECO:0000269 PubMed:22839733}; Note=kcat is 61 min(-1) for CDP-ME2P (at pH 7.4).;
Catalytic Activity: 2-phospho-4-(cytidine 5'-diphospho)-2-C- methyl-D-erythritol = 2-C-methyl-D-erythritol 2,4-cyclodiphosphate + CMP. {ECO:0000269 PubMed:10694574, ECO:0000269 PubMed:22839733}.
Cofactor: Name=a divalent metal cation; Xref=ChEBI:CHEBI:60240; Evidence={ECO:0000269 PubMed:10694574, ECO:0000269 PubMed:11786530, ECO:0000269 PubMed:11829504, ECO:0000269 PubMed:11997478, ECO:0000269 PubMed:15608374, ECO:0000269 PubMed:16392111, ECO:0000269 PubMed:16511114, ECO:0000269 PubMed:19320487}; Note=Binds 1 divalent metal cation per subunit. {ECO:0000269 PubMed:10694574, ECO:0000269 PubMed:11786530, ECO:0000269 PubMed:11829504, ECO:0000269 PubMed:11997478, ECO:0000269 PubMed:15608374, ECO:0000269 PubMed:16392111, ECO:0000269 PubMed:16511114, ECO:0000269 PubMed:19320487};
Disruption Phenotype: Cells lacking this gene reveal a filamentous phenotype. {ECO:0000269 PubMed:12270818}.
Enzyme Regulation: Activated by 2C-methyl-D-erythritol 4-phosphate (MEP). {ECO:0000269 PubMed:22839733}.
Function: Involved in the biosynthesis of isopentenyl diphosphate (IPP) and dimethylallyl diphosphate (DMAPP), two major building blocks of isoprenoid compounds. Catalyzes the conversion of 4- diphosphocytidyl-2-C-methyl-D-erythritol 2-phosphate (CDP-ME2P) to 2-C-methyl-D-erythritol 2,4-cyclodiphosphate (ME-CPP) with a corresponding release of cytidine 5-monophosphate (CMP). Also converts 4-diphosphocytidyl-2-C-methyl-D-erythritol into 2-C- methyl-D-erythritol 3,4-cyclophosphate and CMP. {ECO:0000269 PubMed:10694574, ECO:0000269 PubMed:22839733}.
Pathway: Isoprenoid biosynthesis; isopentenyl diphosphate biosynthesis via DXP pathway; isopentenyl diphosphate from 1- deoxy-D-xylulose 5-phosphate: step 4/6.
Similarity: Belongs to the IspF family. {ECO:0000305}.
Subunit: Homotrimer. {ECO:0000269 PubMed:11786530, ECO:0000269 PubMed:11829504, ECO:0000269 PubMed:11997478, ECO:0000269 PubMed:15608374, ECO:0000269 PubMed:16392111, ECO:0000269 PubMed:16511114, ECO:0000269 PubMed:19320487}.
KEGG pathways: Biosynthesis of secondary metabolites; C5 isoprenoid biosynthesis, non-mevalonate pathway; Metabolic pathways; Terpenoid backbone biosynthesis
BioCyc pathways: methylerythritol phosphate pathway; superpathway of geranylgeranyl diphosphate biosynthesis II (via MEP); taxadiene biosynthesis (engineered)
GO function: 2-C-methyl-D-erythritol 2,4-cyclodiphosphate synthase activity (IDA); identical protein binding (IDA); manganese ion binding (IDA); metal ion binding (IDA); zinc ion binding (IDA)
GO process: isopentenyl diphosphate biosynthetic process, methylerythritol 4-phosphate pathway (IEA); terpenoid biosynthetic process (IEA); ubiquinone biosynthetic process (IDA)
Domains: 2-C-methyl-D-erythritol 2,4-cyclodiphosphate synthase; 2-C-methyl-D-erythritol 2,4-cyclodiphosphate synthase, conserved site